MNXR200972: reaction in the MetaNetX namespace

Reaction: a 5'-end dephospho-ribonucleoside-RNA + a 3'-end uridylyl-2',3'-cyclophospho-uridine-RNA = uridylyl-uridylyl-ribonucleotide-RNA
Not balanced or not checked.

The same reaction in each source database:
- Rhea 67732: uridylyl-uridylyl-ribonucleotide-RNA = a 3'-end uridylyl-2',3'-cyclophospho-uridine-RNA + a 5'-end dephospho-ribonucleoside-RNA
